3-geranyl-3-[(Z)-2-isocyanoethenyl]-1H-indole (cpd35844) in ModelSEED biochemistry

formula C21H24N2, charge 0, mass 304.434; SMILES [C-]#[N+]/C=C\C1(C/C=C(\C)CCC=C(C)C)C=Nc2ccccc21; InChIKey RDFHTLPPJOQCJA-DATWYKNKSA-N

Synonyms: 3-[(2E)-3,7-dimethylocta-2,6-dien-1-yl]-3-[(Z)-2-isocyanoethenyl]-3H-indole; 3-geranyl 3-isocyanovinylindole; 3-geranyl-3-[(Z)-2-isocyanoethenyl]indole; 3-geranyl-3-[(Z)-2-isocyanoethenyl]-3H-indole

MetaCyc CPD-20795; ChEBI 140439

Formed in:
- Geranyldiphosphate + 3-[(Z)-2-isocyanoethenyl]-1H-indole => PPi + 3-geranyl-3-[(Z)-2-isocyanoethenyl]-1H-indole (rxn43506, EC 2.5.1.146)
Consumed in:
- 3-geranyl-3-[(Z)-2-isocyanoethenyl]-1H-indole <=> 12-epi-hapalindole U (rxn40687, EC 5.5.1.32)
- 3-geranyl-3-[(Z)-2-isocyanoethenyl]-1H-indole <=> (6aS,9S,10R,10aS)-9-ethenyl-10-isocyano-6,6,9-trimethyl-5,6,6a,7,8,9,10,10a-octahydroindeno[2,1-b]indole (rxn45634, EC 5.5.1.33)
- 3-geranyl-3-[(Z)-2-isocyanoethenyl]-1H-indole <=> hapalindole H (rxn47881, EC 5.5.1.31)